# CLAPO syndrome
KEGG disease H02297
Category: Congenital malformation

CLAPO syndrome is a rare vascular disorder characterized by capillary malformation of the lower lip, lymphatic malformation predominant on the face and neck, asymmetry, and partial/generalized overgrowth. CLAPO is caused by activating mutations in PIK3CA.

Genes
PIK3CA (phosphatidylinositol-4,5-bisphosphate 3-kinase catalytic subunit alpha)

Pathways
PI3K-Akt signaling pathway (hsa04151)

Networks
PI3K signaling (nt06530)

Classification
Human diseases in ICD-11 classification > 20 Developmental anomalies > Multiple developmental anomalies or syndromes > LD2C  Overgrowth syndromes
Pathway-based classification of diseases > Signal transduction > nt06530  PI3K signaling

Cross-references
ICD-11: LD2C
MeSH: C567763
OMIM: 613089

References
Lopez-Gutierrez JC and Lapunzina P. Capillary malformation of the lower lip, lymphatic malformation of the face and neck, asymmetry and partial/generalized overgrowth (CLAPO): report of six cases of a new syndrome/association. Am J Med Genet A 146A:2583-8 (2008) doi:10.1002/ajmg.a.32517
Rodriguez-Laguna L et al. CLAPO syndrome: identification of somatic activating PIK3CA mutations and delineation of the natural history and phenotype. Genet Med 20:882-889 (2018) doi:10.1038/gim.2017.200
